Wbp1 (MGI:MGI:104710)
Organism: Mus musculus
Type: Gene Ontology causal activity model

Annotated activities:
- Wbp1 has no recorded biological process [no data found: GO_REF:0000015]
- Wbp1 has protein binding [physical interaction: PMID 11042109]
Other statements:
- Wbp1 has no recorded location [no data found: GO_REF:0000015]